Long Non-Coding RNAs and the Molecular Mechanisms Involved in Insulin Resistance
Role of Long Non-Coding RNAs and the Molecular Mechanisms Involved in Insulin Resistance. Vianet Argelia Tello-Flores, et al. Int J Mol Sci. 2021 Jul;22(14):7256. PMC8306787, F3

Molecular effects of maternally expressed gene 3 (MEG3) and myocardial infarction-associated transcript (MIAT) on insulin resistance. (a) High-fat diet (HFD)-induced cAMP response element-binding protein (CREB) activation promotes MEG3 expression. (b) MEG3 overexpression inhibits miR-214, promoting activating transcription factor 4 (ATF4) expression, activating forkhead box O1(FoxO1), and increasing fatty acid synthase (FAS), leading to a lipotoxic environment. (c) MEG3 inhibits the action of miR-302a-3p, which leads to the activation of the CREB-CREB-regulated transcriptional coactivator (CRTC2) complex, increasing their interaction with ATF4 and leading to the expression of gluconeogenic proteins. (d) MEG3 expression inhibits miR-185-5p, leading to early growth response protein-2 (EGR2) overexpression. (e) Inhibition of miR-140-5p by MEG3 promotes cellular senescence. (f) MEG3 overexpression increases proliferator-activated receptor gamma (PPARγ) expression and FAS activation, leading to the production of fatty acids and lipotoxic effects. Furthermore, (1) the overexpression of MIAT prevents the inhibition of FoxO1 by miR-139-5p, promoting FAS expression and raising the levels of FFAs. (2) MIAT inhibits miR-145, thereby inhibiting the phosphatidylinositol 3-kinase/protein kinase B (PI3K/AKT) pathway, which leads to a reduction in insulin sensitivity. (3) The inhibition of miR-29c by MIAT facilitates the expression and action of lysyl oxidase-like 2 (LOXL2), promoting a lipotoxic environment. (4) After the inhibition of miR-150-5p by MIAT, the levels of tumor necrosis factor-alpha (TNF-α), and interleukins 6, and 1β increase.

Automatic matches of the figure's words to Homo sapiens gene names (unchecked): CRTC2, MEG3, ATF4, EGR2, MIAT, LOXL2, FAS, IL18
